Events in order:
1. Molecular initiating event: Increase, DNA damage [molecular level]
2. Key event: Upregulation, growth arrest and DNA-damage-inducible beta a [molecular level]
3. Key event: Activation, MAPK [molecular level]
4. Key event: Decrease, Proliferating Cell Nuclear Antigen [molecular level]
5. Key event: Activation, FOXO [cellular level]
6. Key event: Increase, Cell cycle disruption [cellular level]
7. Key event: Accumulation, Triglyceride [cellular level]
8. Key event: Decrease, Cell proliferation [cellular level]
9. Key event: Increase, Lipid degradation [cellular level]
10. Key event: Increase, Liver steatosis [organ level]
11. Key event: Inhibition, Liver regeneration [organ level]
12. Adverse outcome: Non-alcoholic fatty liver disease [individual level]

Causal links:
- Increase, DNA damage leads to Upregulation, growth arrest and DNA-damage-inducible beta a (adjacent, evidence high, quantitative understanding moderate)
- Upregulation, growth arrest and DNA-damage-inducible beta a leads to Activation, MAPK (adjacent, evidence high, quantitative understanding high)
- Upregulation, growth arrest and DNA-damage-inducible beta a leads to Decrease, Proliferating Cell Nuclear Antigen (adjacent, evidence moderate, quantitative understanding moderate)
- Decrease, Proliferating Cell Nuclear Antigen leads to Increase, Cell cycle disruption (adjacent, evidence high, quantitative understanding high)
- Activation, MAPK leads to Activation, FOXO (adjacent, evidence high, quantitative understanding high)
- Activation, MAPK leads to Accumulation, Triglyceride (adjacent, evidence high, quantitative understanding high)
- Increase, Cell cycle disruption leads to Decrease, Cell proliferation (adjacent)
- Accumulation, Triglyceride leads to Increase, Liver steatosis (adjacent, evidence high, quantitative understanding high)
- Activation, FOXO leads to Increase, Lipid degradation (adjacent, evidence high, quantitative understanding high)
- Decrease, Cell proliferation leads to Inhibition, Liver regeneration (adjacent, evidence high, quantitative understanding high)
- Increase, Lipid degradation leads to Increase, Liver steatosis (adjacent, evidence high, quantitative understanding high)
- Inhibition, Liver regeneration leads to Non-alcoholic fatty liver disease (adjacent, evidence moderate, quantitative understanding moderate)
- Increase, Liver steatosis leads to Non-alcoholic fatty liver disease (adjacent, evidence high, quantitative understanding high)

Prototypical stressors: 1,1'-Ethane-1,2-diylbis(pentabromobenzene) (CAS 84852-53-9)

Taxa (evidence): zebrafish (high)
Life stages: Larvae (high), Adult (high)
Sex: Female (high)

Name: DBDPE-induced DNA damage increase in liver leading to Non-alcoholic fatty liver disease via liver steatosis and inhibition of regeneration
Adverse outcome pathway 591, AOP-Wiki. Short name: DBDPE-induced DNA damage leading to NAFLD

Abstract:
Decabromodiphenyl ethane (DBDPE), a widely used industrial substitute for polybrominated diphenyl ethers (PBDEs), acts as a significant environmental stressor. Exposure of zebrafish (Danio rerio) larvae to high concentrations of DBDPE (100 nM) causes an increase in DNA damage. This damage serves as the molecular initiating event (MIE), triggering a cascade of downstream effects.
The elevated DNA damage induces gadd45ba upregulation by p53 (Liebermann et al., 2008), which in turn activates the MAPK signaling pathway; Furthermore a positive feedback loop may further amplify this signal and subsequently activate the FoxO pathway (Li et al., 2023; Liebermann et al., 2008; Takekawa et al., 1998; Yang et al., 2009). Within this cascade, gadd45ba also binds directly to Proliferating Cell Nuclear Antigen (PCNA) which decreases its level (Chen et al., 1995). The resulting downregulation of PCNA disrupts the cell cycle (Li et al., 2023; Strzalka et al., 2011; Xu et al., 2016), leading to inhibited cell proliferation and further impaired liver regeneration (Li et al., 2023; Salehi et al., 2013).
In addition to affecting cell proliferation, the activated MAPK, which in turn activates the FoxO pathway (Essers et al., 2004; Exil et al., 2014) also disrupt lipid metabolism. MAPK signaling upregulates dgat1a causing triglyceride (TG) accumulation (Li et al., 2023, 2025). The FoxO pathway contributes by mediating the expression of related enzyme and genes, which promotes lipid degradation (Chakrabarti et al., 2009; Zhou et al., 2024). Together, the accumulation of TG and altered lipophagy result in hepatic steatosis (Zechner et al., 2017).
The development of hepatic steatosis (Dyson et al., 2014), coupled with an impaired capacity for liver regeneration (Fazia et al., 2018), ultimately leads to non-alcoholic fatty liver disease (NAFLD). This pathology represents the final adverse outcome of the pathway.

Background:
This AOP is developed for zebrafish embryos exposed up to 120 hpf at the larval stage and 4 month old transgenic female zebrafish or wild-type female zebrafish. It provides novel insight into the toxic mechanisms of DBDPE as well as other emerging pollutants.

Evidence for chemical initiation (Increase, DNA damage):
Stressors include:
Ionizing radiation
Estrogen

Domain of applicability:
The research is conducted on zebrafish embryos up to 120 hpf, transitioning from the embryo to larval stage and 4 month old transgenic female zebrafish or wild-type female zebrafish..

Weight of evidence:
KER1 Increase, DNA damage lead to Upregulation, gadd45ba
gadd45ba which is growth arrest and DNA-damage-inducible beta a, will be upregulated when the DNA is impaired to repair the DNA (Liebermann et al., 2008).
KER2 Upregulation, gadd45ba lead to Activation, MAPK(Han et al., 2020)
In vivo, many experiments and evidence have shown that the GADD45 can mediated MAPK signal pathway (Li et al., 2023; Liebermann et al., 2008; Takekawa et al., 1998; Yang et al., 2009). When the stressor activate the Gadd45 upregulated by p53, it will bind to the MTK1 and activate the downstream p38/JNK. Further, the p53 will be upregulated by p38, which will form a positive feedback loop between Gadd45ba and MAPK signaling pathway (Han et al., 2020).
KER3 Upregulation, gadd45ba lead to Decrease, PCNA
The Gabb45 have the ability to directly bind to the PCNA which will disrupt its function in cell cycles(Chen et al., 1995).
KER4 Decrease, PCNA lead to Cell cycle, disrupted
PCNA which is Proliferating Cell Nuclear Antigen, have crucial role in cell cycle that is tightly linked to cell proliferation(Strzalka et al., 2011). The Decrease of PCNA will disrupt the cell cycle progression(Li et al., 2023; Xu et al., 2016).
KER5 Cell cycle, disrupted lead to Decrease, Cell proliferation
KER6 Decrease, Cell proliferation lead to Inhibition, Liver regeneration
The liver regenerates through cell proliferation, but this regenerative capacity is impaired when the process is inhibited by stressors(Li et al., 2023; Salehi et al., 2013).
KER7 Inhibition, Liver regeneration lead to Non-alcoholic fatty liver disease
The failure of liver regeneration will accelerate the disease progression in fatty liver, which may lead to the Non-alcoholic fatty liver disease(Fazia et al., 2018).
KER8 Activation, MAPK lead to Activation, FOXO
The MAPK and FoxO signaling pathways have many multiple regulatory mechanisms, remarkably, when p38 inhibited by inhibitor in exposed to Mn, the FoxO level also reduced(Exil et al., 2014). What’s more, c-Jun N-terminal Kinase (JNK) in MAPK family activated by cell stress can increase Foxo transcription (Essers et al., 2004).
KER9 Activation, MAPK lead to Accumulation, Triglyceride
The p38 in MAPK can regulate the TG biosynthesis through DGAT1 and PLINs, which will results in accumulation of TG in the cell(Li et al., 2023, 2025).
KER10 Activation, FOXO lead to Increase, Lipid degradation
FoxO signaling pathways have been proved to have the ability to promotes lipolysis and lipophagy which are processes of lipid degradation. In 3T3-L1 adipocyte, knockdown of FoxO1 will decrease the rate-limiting lipolytic enzyme which slow down the lipolysis(Chakrabarti et al., 2009; Zechner et al., 2017). Also, under the inhibitor of foxo1 in zebrafish liver show the lipid accumulation (Zhou et al., 2024).
KER11 Accumulation, Triglyceride lead to Increased, Liver Steatosis
KER12 Increase, Lipid degradation lead to Increased, Liver Steatosis
Lipid degradation will enhanced free fatty acid release from adipose tissues, which will contribute to the development of hepatic steatosis (Zechner et al., 2017).
KER14 Increased, Liver Steatosis lead to Non-Alcoholic fatty liver disease
Non-alcoholic fatty liver disease (NAFLD) is characterized by hepatic steatosis (>5% of hepatocytes) in the absence of significant alcohol use (Dyson et al., 2014).

Known modulating factors:
Modulating Factor (MF) | Influence or Outcome | KER(s) involved
| |

References:
Chakrabarti P, Kandror K V, 2009. FoxO1 Controls Insulin-dependent Adipose Triglyceride Lipase (ATGL) Expression and Lipolysis in Adipocytes[J]. The Journal of Biological Chemistry, 284(20): 13296-13300.
Chen I T, Smith M L, O’Connor P M, et al., 1995. Direct interaction of Gadd45 with PCNA and evidence for competitive interaction of Gadd45 and p21Waf1/Cip1 with PCNA[J]. Oncogene, 11(10): 1931-1937.
Dyson J K, Anstee Q M, McPherson S, 2014. Non-alcoholic fatty liver disease: a practical approach to diagnosis and staging[J]. Frontline Gastroenterology, 5(3): 211-218.
Essers M A G, Weijzen S, de Vries-Smits A M M, et al., 2004. FOXO transcription factor activation by oxidative stress mediated by the small GTPase Ral and JNK[J]. The EMBO journal, 23(24): 4802-4812.
Exil V, Ping L, Yu Y, et al., 2014. Activation of MAPK and FoxO by manganese (Mn) in rat neonatal primary astrocyte cultures[J]. PloS One, 9(5): e94753.
Fazia M A D, Servillo G, 2018. Foie gras and liver regeneration: a fat dilemma[J]. Cell Stress, 2(7): 162-175.
Han S, Wang Y, Ma J, et al., 2020. Sulforaphene inhibits esophageal cancer progression via suppressing SCD and CDH3 expression, and activating the GADD45B-MAP2K3-p38-p53 feedback loop[J]. Cell Death & Disease, 11(8): 713.
Li F, Song G, Wang X, et al., 2023. Evidence for Adverse Effects on Liver Development and Regeneration in Zebrafish by Decabromodiphenyl Ethane[J]. Environmental Science & Technology, 57(48): 19419-19429.
Li N, Saitou M, Atilla-Gokcumen G E, 2025. The Role of p38 MAPK in Triacylglycerol Accumulation during Apoptosis[J].
Liebermann D A, Hoffman B, 2008. Gadd45 in stress signaling[J]. Journal of Molecular Signaling, 3: 15.
Salehi S, Brereton H C, Arno M J, et al., 2013. Human liver regeneration is characterized by the coordinated expression of distinct microRNA governing cell cycle fate[J]. American Journal of Transplantation: Official Journal of the American Society of Transplantation and the American Society of Transplant Surgeons, 13(5): 1282-1295.
Strzalka W, Ziemienowicz A, 2011. Proliferating cell nuclear antigen (PCNA): a key factor in DNA replication and cell cycle regulation[J]. Annals of Botany, 107(7): 1127-1140.
Takekawa M, Saito H, 1998. A Family of Stress-Inducible GADD45-like Proteins Mediate Activation of the Stress-Responsive MTK1/MEKK4 MAPKKK[J]. Cell, 95(4): 521-530.
Xu Y, Chen B, Zheng S, et al., 2016. IgG silencing induces apoptosis and suppresses proliferation, migration and invasion in LNCaP prostate cancer cells[J]. Cellular & Molecular Biology Letters, 21: 27.
Yang Z, Song L, Huang C, 2009. Gadd45 Proteins as Critical Signal Transducers Linking NF-κB to MAPK Cascades[J]. Current cancer drug targets, 9(8): 915-930.
Zechner R, Madeo F, Kratky D, 2017. Cytosolic lipolysis and lipophagy: two sides of the same coin[J]. Nature Reviews Molecular Cell Biology, 18(11): 671-684.
Zhou Y, Li F, Fu K, et al., 2024. Bis(2-ethylhexyl)-2,3,4,5-tetrabromophthalate Enhances foxo1-Mediated Lipophagy to Remodel Lipid Metabolism in Zebrafish Liver[J]. Environmental Science & Technology, 58(10): 4581-4593.